Compound: Liriodenine
KEGG compound C09567
Also called: Oxoushinsunine

## Properties
* Formula: C17H9NO3
* Exact mass: 275.0582
* Mol weight: 275.26

## Cross-references
* CAS: 475-75-2
* PubChem: 11758
* KNApSAcK: C00001878
* NIKKAJI: J12.552K
